Organism: Homo sapiens
Source: CollecTRI2 (part 3 of 4)
Regulator class: DNA-binding transcription factor
Content: signed links from curated resources and from text mining of abstracts (ExTRI2); counts in brackets are statements of an increase or a decrease

Activated targets, continued:
- SRA1: ExTRI2 (3 up, 0 down); PMID 29459405, 10485452, 21967149, 19740422, 23907597
- SRC: ExTRI2, DoRothEA_A (9 up, 1 down); PMID 28472954, 14963108, 25534237, 27694385, 11689445, 12612073, 17261755, 18296501 and 3 more
- SREBF2: ExTRI2 (2 up, 0 down); PMID 16380638, 31827541
- SSTR2: ExTRI2; PMID 26251419
- ST14: ExTRI2; PMID 27167193
- STAT3: ExTRI2 (3 up, 1 down); PMID 16627594, 23412922, 36899902, 36824732, 19876927, 11113455
- STC2 (stanniocalcin 2): ExTRI2, NTNU Curated (2 up, 0 down); PMID 17486082, 32234386, 31845230, 11085516, 11888893
- STRN: ExTRI2; PMID 26220767
- STS: ExTRI2, NTNU Curated; PMID 17596930, 27197672
- SULT1E1 (sulfotransferase family 1E member 1): ExTRI2 (3 up, 0 down); PMID 34157297, 32193417
- SULT2A1: ExTRI2 (5 up, 0 down); PMID 24492894, 34247803
- SUMO1: ExTRI2, GEREDB (3 up, 0 down); PMID 15961505, 37727335
- SUSD3: ExTRI2 (2 up, 0 down); PMID 24413080
- SYP (synaptophysin): ExTRI2 (4 up, 0 down); PMID 37240356, 18389986, 37914154
- SYT13: ExTRI2 (4 up, 0 down); PMID 34677264
- TAC3: ExTRI2, TRRUST, TFactS, GEREDB, DoRothEA_A (3 up, 0 down); PMID 14592957, 15123623
- TACR3: ExTRI2; PMID 26562263, 26768413
- TAS2R64P: ExTRI2 (23 up, 0 down); PMID 17875680, 27342949, 7926273, 8251952, 10379895, 17275869, 11893728, 19842032 and 41 more
- TBK1: ExTRI2; PMID 24062311
- TBP: ExTRI2; PMID 11595744
- TCL1A: ExTRI2; PMID 20228224, 26866883, 28868359, 20876420
- TCL1B: ExTRI2; PMID 20228224
- TEK (TEK receptor tyrosine kinase): ExTRI2, NTNU Curated; PMID 23027806
- TERT: ExTRI2, HTRI, TRRUST, TFactS, NTNU Curated, DoRothEA_A (5 up, 0 down); PMID 16690106, 12122114, 10805720, 18754863, 19360348, 16798746, 33003434, 25252917 and 2 more
- TFAP2A: ExTRI2; PMID 26018136
- TFAP2C: ExTRI2, HTRI, DoRothEA_A; PMID 18414489, 14565844, 20034404, 7891714
- TFF1: ExTRI2, HTRI, TRRUST, TFactS, SIGNOR, NTNU Curated, DoRothEA_A (77 up, 4 down); PMID 16651411, 15541729, 18414489, 11517191, 18543253, 10037443, 21984905, 19935720 and 125 more
- TFF2: ExTRI2 (2 up, 0 down); PMID 12895664
- TFPI2: ExTRI2 (3 up, 0 down); PMID 28088469
- TG: ExTRI2; PMID 22531679
- TGFA: ExTRI2, HTRI, TRRUST, SIGNOR, DoRothEA_A (17 up, 2 down); PMID 18414489, 10828826, 11517191, 8508397, 11159857, 1664044, 22488924, 14642080 and 9 more
- TGFB1: ExTRI2 (9 up, 2 down); PMID 15955696, 7639112, 27025157, 8050081, 11857414, 25117069, 37965470, 27664484 and 8 more
- TGFB3: ExTRI2, GEREDB (8 up, 1 down); PMID 11159847, 8703055, 11641521, 8050081, 8612550, 24260594, 8264630, 26703884
- TGFBI: ExTRI2; PMID 37806183
- TGFBR3: ExTRI2; PMID 15878966
- TGM2: ExTRI2; PMID 21900603, 12239089
- TH: ExTRI2, NTNU Curated (8 up, 0 down); PMID 15935066, 19818101, 19638280, 27696120, 25044746
- THBS2: ExTRI2; PMID 24374826
- THEMIS2: ExTRI2 (2 up, 0 down); PMID 18206364
- TIMP2: ExTRI2 (2 up, 0 down); PMID 34487732
- TJP1: ExTRI2; PMID 34932899
- TLR2: ExTRI2, NTNU Curated (3 up, 0 down); PMID 24508688
- TMEM119: ExTRI2; PMID 36592659
- TMEM97: ExTRI2; PMID 38067394
- TMPRSS2: ExTRI2, GEREDB (2 up, 0 down); PMID 19013008, 35472469, 29094395
- TNF: ExTRI2, CytReg, NTNU Curated (20 up, 12 down); PMID 16483936, 12237295, 11751902, 11530283, 28877759, 11698343, 25004254, 30677511 and 18 more
- TNFRSF11B: ExTRI2, GEREDB, DoRothEA_A (8 up, 2 down); PMID 11356664, 11835398, 12150965, 21439958, 24854571, 27664484, 16234977, 35163300 and 7 more
- TNFSF10: ExTRI2; PMID 20920219
- TNFSF11: ExTRI2, CytReg (4 up, 3 down); PMID 11356664, 28744019, 31971108, 27576059, 11739008, 24854571, 21291955, 21840986 and 6 more
- TNFSF12: ExTRI2; PMID 27354685
- TNFSF13B: ExTRI2; PMID 22784990
- TOX3: ExTRI2 (2 up, 0 down); PMID 25632947, 26998074
- TPH2: ExTRI2 (2 up, 0 down); PMID 29956632, 24033289
- TRAF6 (TNF receptor associated factor 6): ExTRI2; PMID 33643823
- TRAP1: ExTRI2; PMID 22978347
- TRAV11: ExTRI2; PMID 22862170
- TRAV3: ExTRI2; PMID 22862170
- TRIM16 (tripartite motif containing 16): ExTRI2, HTRI, DoRothEA_A; PMID 20034404, 9817599
- TRIM21: ExTRI2, NTNU Curated; PMID 24449583, 8823369
- TRIM25 (tripartite motif containing 25): ExTRI2, GEREDB (3 up, 0 down); PMID 15178330, 10781795, 12943693, 16140366, 16144914, 10518570, 15130519, 12075357 and 2 more
- TRIP10: ExTRI2; PMID 21299869
- TRPC6: ExTRI2; PMID 30223530
- TRPM8: ExTRI2; PMID 20482834
- TRPS1: ExTRI2; PMID 24934762
- TRPV1: ExTRI2 (2 up, 0 down); PMID 30410392, 22581043
- TRPV2: ExTRI2; PMID 33946947
- TRPV5: ExTRI2 (2 up, 0 down); PMID 24150765, 30063124
- TRPV6: ExTRI2, GEREDB (2 up, 2 down); PMID 17374692, 19457270, 34778726, 28039038, 18245667, 22807578
- TSC1: ExTRI2; PMID 20658316
- TSPYL5: ExTRI2; PMID 23518928
- TWIST1: ExTRI2 (5 up, 1 down); PMID 29934505, 33614637, 30308493, 22967435
- TWNK: ExTRI2; PMID 31319040
- TXN: ExTRI2 (2 up, 0 down); PMID 10416835, 12626428
- U2AF1: ExTRI2; PMID 33330095
- UBE2C (ubiquitin conjugating enzyme E2 C): ExTRI2; PMID 31662448
- UBE3C: ExTRI2; PMID 26389696
- UCP1: ExTRI2 (2 up, 0 down); PMID 30804793, 32647572
- UFM1: ExTRI2; PMID 35680375
- UGCG: ExTRI2 (2 up, 0 down); PMID 23133636, 24456584
- UGT1A4: ExTRI2, TRRUST, SIGNOR, GEREDB (10 up, 0 down); PMID 19546240, 24298433
- UGT1A9: ExTRI2 (4 up, 0 down); PMID 27709019
- UGT2B15: ExTRI2, TRRUST, DoRothEA_A (7 up, 0 down); PMID 19487245, 25795461, 16690804, 27496708
- UGT2B17: ExTRI2 (3 up, 0 down); PMID 28404691, 27496708
- UNC93B1: ExTRI2; PMID 23728775
- UQCRC1: ExTRI2; PMID 29416685
- USP11: ExTRI2; PMID 33004351
- USP19 (ubiquitin specific peptidase 19): ExTRI2 (6 up, 1 down); PMID 25901042, 21971047, 28886438
- USP37: ExTRI2; PMID 36221793
- UVSSA: ExTRI2; PMID 33404608
- VAV1: ExTRI2 (2 up, 0 down); PMID 24905577
- VAV3 (vav guanine nucleotide exchange factor 3): ExTRI2; PMID 24886537
- VCAM1: ExTRI2; PMID 11904449, 12020745, 15158369, 17891599
- VCL (vinculin): ExTRI2 (3 up, 0 down); PMID 28266545, 30301189
- VDR: ExTRI2, GEREDB, NTNU Curated (2 up, 1 down); PMID 15664452, 12710998, 17556531, 27141101, 29921374, 26928806
- VEGFA: ExTRI2, HTRI, TRRUST, NTNU Curated, DoRothEA_A (51 up, 11 down); PMID 10995484, 14647449, 19398483, 12208749, 24793927, 29196658, 12579315, 12400015 and 59 more
- VEGFD: ExTRI2; PMID 31277414
- VGF: ExTRI2; PMID 18772239
- VIT (vitrin): ExTRI2; PMID 3300555
- VRK1: ExTRI2; PMID 18714348
- VWF: ExTRI2 (2 up, 0 down); PMID 16019205, 33895548, 21534939
- WASL: ExTRI2; PMID 20880986
- WNT2B: ExTRI2; PMID 31121307
- WNT4: ExTRI2 (4 up, 0 down); PMID 7209425, 33053661, 26849466, 20126574, 6554768, 27650553, 38112643, 22445810 and 1 more
- WNT5A: ExTRI2, HTRI (2 up, 0 down); PMID 20034404, 16551644, 23990917, 29765514
- WNT7B (Wnt family member 7B): ExTRI2; PMID 21741601
- WWC1: ExTRI2; PMID 31614463
- WWP1 (WW domain containing E3 ubiquitin protein ligase 1): ExTRI2 (2 up, 0 down); PMID 19561640, 21480222
- XIAP: ExTRI2; PMID 32747956
- YAP1: ExTRI2 (7 up, 0 down); PMID 34630612, 34632051, 33242831, 31190160, 37894401, 24559095
- YBX1: ExTRI2 (4 up, 0 down); PMID 28263985, 23749898, 28927269, 32206124, 18773210
- ZEB1: ExTRI2, TRRUST (3 up, 0 down); PMID 22391641, 32153739, 23285017
- ZFHX3: ExTRI2, TRRUST, DoRothEA_A (2 up, 1 down); PMID 21367855, 18414489
- ZNF423: ExTRI2; PMID 29867779
- ZNF521: ExTRI2; PMID 10555155
- ZNF618: ExTRI2; PMID 10555155
- ZNF703: ExTRI2 (2 up, 0 down); PMID 24156016

Repressed targets (475):
- ABCB11: ExTRI2, GEREDB (0 up, 9 down); PMID 15456840, 24729004, 25675114, 16606610
- ABCC2 (ATP binding cassette subfamily C member 2): ExTRI2, GEREDB; PMID 15456840, 24685904, 25813982
- ABCC8: ExTRI2; PMID 25763638
- ABCG5 (ATP binding cassette subfamily G member 5): ExTRI2 (1 up, 1 down); PMID 16606610, 16179600
- ABCG8: ExTRI2 (1 up, 1 down); PMID 16606610, 16179600
- ACAT1 (acetyl-CoA acetyltransferase 1): ExTRI2; PMID 19851860
- ACE: ExTRI2 (1 up, 1 down); PMID 16626761, 26562171
- ACKR3: ExTRI2, NTNU Curated (2 up, 4 down); PMID 23352615, 30051594
- ACSL1: ExTRI2; PMID 28498416
- ACSL4: ExTRI2 (0 up, 3 down); PMID 31311992, 28334272, 28498416, 20360933, 35910359
- ACSL5 (acyl-CoA synthetase long chain family member 5): ExTRI2; PMID 28498416
- ACTG2: ExTRI2; PMID 27871850
- ADAM12: ExTRI2; PMID 26722530, 28148288
- ADRB2: ExTRI2; PMID 31290053
- AGO2: ExTRI2 (1 up, 3 down); PMID 18787018, 29657266
- AGRP: ExTRI2 (1 up, 1 down); PMID 16675543, 28446774, 23820624
- AICDA: ExTRI2, NTNU Curated (1 up, 1 down); PMID 19139166, 23181348, 32265934
- AKT3: ExTRI2 (0 up, 2 down); PMID 10419456
- ALDH1A1: ExTRI2 (0 up, 4 down); PMID 19671997, 27368476, 23752191, 27272809
- ALK: ExTRI2, NTNU Curated (0 up, 2 down); PMID 21976498
- ANG: ExTRI2; PMID 20501617
- ANGPT1: ExTRI2 (1 up, 4 down); PMID 15637314, 32409702, 20937382
- ANKDD1A: ExTRI2; PMID 35116461
- ANKFY1: ExTRI2; PMID 30345080
- ANXA2: ExTRI2; PMID 32629869
- ANXA6: ExTRI2; PMID 18850003
- APC: ExTRI2; PMID 31121307
- APOBEC3C: ExTRI2; PMID 26682542
- APOD: ExTRI2, GEREDB (1 up, 2 down); PMID 19107621, 28301514, 7929425
- APOE: ExTRI2, TFactS (1 up, 2 down); PMID 11723172, 16699281, 17077142, 16315174, 14552905
- AQP2: ExTRI2 (1 up, 4 down); PMID 30345080, 21715543, 26062878, 31447686
- AQP8: ExTRI2 (0 up, 2 down); PMID 36950692
- AR (androgen receptor): ExTRI2, TRRUST, SIGNOR, DoRothEA_A (6 up, 7 down); PMID 22391641, 11000528, 16046054, 32515122, 12135905, 31950383, 26230371, 14608899 and 3 more
- ARNT2: ExTRI2 (0 up, 3 down); PMID 21771643, 22127542
- ASIC1: ExTRI2; PMID 31412757
- ATF4: ExTRI2; PMID 29216929
- ATG5: ExTRI2 (1 up, 1 down); PMID 28292026, 29701696
- ATM: ExTRI2 (0 up, 2 down); PMID 23857602, 24072219
- ATP2B4: ExTRI2, DoRothEA_A (1 up, 1 down); PMID 30352569
- ATR: ExTRI2; PMID 19477925
- AURKB: ExTRI2 (1 up, 1 down); PMID 30038716
- AXIN1: ExTRI2; PMID 35678873
- BACE1: ExTRI2 (0 up, 5 down); PMID 25589732, 34903570
- BCAR3: ExTRI2; PMID 17427198
- BCAT1 (branched chain amino acid transaminase 1): ExTRI2; PMID 28319069
- BCL2L1: ExTRI2 (1 up, 1 down); PMID 28223545, 9141616
- BGN: ExTRI2; PMID 12829444
- BMAL2: ExTRI2; PMID 27656887
- BMI1: ExTRI2 (4 up, 3 down); PMID 26023734, 24559156, 17573968, 29626519
- BMP4: ExTRI2; PMID 22609821
- BMPR2 (bone morphogenetic protein receptor type 2): ExTRI2, NTNU Curated (9 up, 5 down); PMID 22348410, 6804580, 33497359, 25765937
- BNIP3: ExTRI2 (0 up, 2 down); PMID 29701696
- BRIP1: ExTRI2; PMID 18345034
- CACNA1C: ExTRI2 (0 up, 3 down); PMID 31012223, 29330129
- CALR: ExTRI2; PMID 29981820
- CAP1: ExTRI2; PMID 30524378
- CAPN2 (calpain 2): ExTRI2, HTRI, DoRothEA_A; PMID 19376833, 16524385
- CASP6: ExTRI2; PMID 26117209
- CBR1: ExTRI2 (1 up, 1 down); PMID 33210098
- CCL20: ExTRI2; PMID 23025258, 24807244
- CCL22: ExTRI2 (1 up, 1 down); PMID 25117529
- CCL5: ExTRI2, CytReg, NTNU Curated (1 up, 6 down); PMID 26790618, 12603855
- CCL7: ExTRI2, HTRI; PMID 20034404, 23804112
- CCN2 (cellular communication network factor 2): ExTRI2 (1 up, 2 down); PMID 21304949, 24880616, 21266576, 17437852
- CCNA1: ExTRI2; PMID 21703280
- CCNB2: ExTRI2; PMID 30038716
- CCNG2: ExTRI2, HTRI, NTNU Curated (0 up, 3 down); PMID 16608856, 32234386, 21920899, 22596188
- CCR2 (C-C motif chemokine receptor 2): ExTRI2; PMID 35114586
- CD24 (CD24 molecule): ExTRI2, HTRI, TRRUST, DoRothEA_A (2 up, 5 down); PMID 18404683, 16739331, 21266162
- CD274: ExTRI2 (4 up, 9 down); PMID 37285115, 30241942, 27870715, 37448208, 27935862, 37373038, 31796994, 32115850 and 1 more
- CD34: ExTRI2; PMID 17718911
- CD59: ExTRI2 (0 up, 2 down); PMID 30391994
- CD82: ExTRI2 (0 up, 5 down); PMID 17130235, 18712725, 19115215, 19549254
- CDC20 (cell division cycle 20): ExTRI2 (1 up, 1 down); PMID 30038716, 36859733
- CDC25A: ExTRI2, TFactS (2 up, 1 down); PMID 16598773, 23907019
- CDC6: ExTRI2; PMID 36997866
- CDH1: ExTRI2, HTRI, TRRUST, NTNU Curated, DoRothEA_A (22 up, 19 down); PMID 14500345, 17893710, 12726856, 19383788, 19593637, 20101232, 37323038, 33614637 and 24 more
- CDK2: ExTRI2 (1 up, 1 down); PMID 31340854, 35676324
- CDK4 (cyclin dependent kinase 4): ExTRI2, TRRUST; PMID 22179484, 28322778, 9683804
- CDK6: ExTRI2 (0 up, 3 down); PMID 31340854, 32653633, 9461564, 15930460
- CDK8: ExTRI2; PMID 28147342
- CDKN1B: ExTRI2, TRRUST, DoRothEA_A (0 up, 4 down); PMID 17681750, 10435640, 33163677, 12393444
- CDKN2A: ExTRI2 (3 up, 3 down); PMID 21717460, 23073587, 10914724, 37724141, 28255267, 37060825
- CDO1: ExTRI2; PMID 36604722
- CEBPD: ExTRI2 (2 up, 1 down); PMID 27181204, 15716114
- CENPA: ExTRI2; PMID 22559056
- CHEK1: ExTRI2 (1 up, 2 down); PMID 17638866, 35418303
- CHI3L1: ExTRI2; PMID 9629171
- CHUK (component of inhibitor of nuclear factor kappa B kinase complex): ExTRI2; PMID 16194364
- CIITA: ExTRI2; PMID 24475282
- CLDN3: ExTRI2 (0 up, 2 down); PMID 31044015, 36950692
- CLDN4: ExTRI2, HTRI, DoRothEA_A; PMID 20034404, 36412441
- CLDND1: ExTRI2; PMID 35892692
- CLIC3: ExTRI2; PMID 25015290
- CNN1: ExTRI2; PMID 33886592
- COL7A1: ExTRI2; PMID 24109089
- COMT: ExTRI2 (3 up, 3 down); PMID 18192686, 24040167, 18473748, 10385681, 25218601
- COPS5 (COP9 signalosome subunit 5): ExTRI2; PMID 18534028
- COX20: ExTRI2; PMID 31849948
- CRABP1: ExTRI2; PMID 26142905
- CREBZF: ExTRI2; PMID 29707688
- CSAD: ExTRI2; PMID 25394658
- CSF1R: ExTRI2; PMID 10554038
- CSN2: ExTRI2, GEREDB (0 up, 4 down); PMID 11682624, 1508191, 19561644
- CUL1: ExTRI2; PMID 27312587
- CUL4B: ExTRI2; PMID 34026424
- CXCL1: ExTRI2, GEREDB; PMID 18468914, 11749791
- CXCL8: ExTRI2, CytReg, GEREDB, DoRothEA_A (4 up, 11 down); PMID 17932106, 16029657, 14991571, 19440537, 18028768, 21357268, 17947704, 21390186 and 6 more
- CXCR4: ExTRI2, GEREDB (1 up, 1 down); PMID 20308561, 18807177
- CYP17A1: ExTRI2, GEREDB (1 up, 3 down); PMID 17158782, 35948002, 18281260, 1874172
- CYP1A2: ExTRI2; PMID 23603339
- CYP24A1: ExTRI2; PMID 17130524, 16081282
- CYP27A1: ExTRI2, GEREDB (1 up, 2 down); PMID 17482558, 34556659
- CYP2C19: ExTRI2, HTRI, TRRUST, DoRothEA_A (0 up, 5 down); PMID 20675569
- CYP2D6: ExTRI2 (0 up, 3 down); PMID 10462534
- CYP3A4: ExTRI2, NTNU Curated (1 up, 3 down); PMID 18299335, 21252393, 12958193, 36059981
- CYP4F3: ExTRI2 (0 up, 3 down); PMID 17158782, 33540646, 12417264, 23828038
- CYP7A1: ExTRI2; PMID 16606610
- CYP8B1: ExTRI2; PMID 16606610
- DAB2: ExTRI2; PMID 29196616
- DALRD3 (DALR anticodon binding domain containing 3): ExTRI2; PMID 23505378
- DANCR: ExTRI2; PMID 37655165
- DBP: ExTRI2; PMID 25173957, 16809387
- DCTN6: ExTRI2 (3 up, 3 down); PMID 16628468, 23402742, 17163418, 27879454, 20170512, 29134746, 20669046
- DDB2: ExTRI2 (2 up, 1 down); PMID 34589276, 18431487
- DDIT3: ExTRI2, NTNU Curated (1 up, 3 down); PMID 11121490, 29378845, 24815720
- DHH: ExTRI2; PMID 17109907
- DHRS2: ExTRI2 (1 up, 1 down); PMID 23512947, 28263391
- DICER1: ExTRI2 (1 up, 2 down); PMID 21761362, 21878538, 27260947
- DKK1: ExTRI2; PMID 28248066
- DNAJC21: ExTRI2; PMID 34944995
- DNMT1: ExTRI2, NTNU Curated (5 up, 2 down); PMID 22975348, 26980709, 24825143, 31012189
- DPYD (dihydropyrimidine dehydrogenase): ExTRI2; PMID 15069534
- ECE1: ExTRI2 (0 up, 2 down); PMID 14519446
- EDN1: ExTRI2, GEREDB (0 up, 6 down); PMID 10432218, 25584774, 12060564, 12239089
- EFEMP1: ExTRI2 (0 up, 3 down); PMID 27015552, 34638643
- EGLN3: ExTRI2 (2 up, 1 down); PMID 25161887, 28266625
- EHMT2: ExTRI2 (1 up, 1 down); PMID 37614064
- EPAS1: ExTRI2 (0 up, 2 down); PMID 27105516
- EPHX2: ExTRI2 (1 up, 2 down); PMID 29295935
- EPO: ExTRI2 (0 up, 3 down); PMID 15175563, 21911936, 17982659
- ERBB2: ExTRI2, GEREDB, NTNU Curated (23 up, 31 down); PMID 20551150, 19005469, 1358436, 18288420, 26180042, 20043081, 18396622, 7591267 and 53 more
- ERG: ExTRI2, DoRothEA_A (0 up, 3 down); PMID 30563991, 14603248, 29094395
- ERRFI1: ExTRI2 (1 up, 1 down); PMID 33046784
- ESRRA: ExTRI2, TRRUST, NTNU Curated, DoRothEA_A (4 up, 8 down); PMID 12960079, 20211987, 18174157, 16687070, 15968320, 33042259, 27456360, 26271712 and 4 more
- EZR: ExTRI2; PMID 14665715
- F2R: ExTRI2; PMID 24009311
- FABP7: ExTRI2; PMID 19608352
- FAM171A1: ExTRI2; PMID 30631046
- FAP: ExTRI2; PMID 27163843
- FASN (fatty acid synthase): ExTRI2, NTNU Curated (3 up, 4 down); PMID 23135268, 37914358, 15870863, 28490809, 31154466, 22543247, 23142364, 22564979 and 2 more
- FCGR3A: ExTRI2, GEREDB; PMID 17923257
- FLT1: ExTRI2, TRRUST, NTNU Curated (1 up, 2 down); PMID 17242190, 15173272, 20080630, 20422012, 19828145, 18098290
- FMNL2: ExTRI2; PMID 35379791
- FOLR1: ExTRI2, NTNU Curated (0 up, 3 down); PMID 12782587, 4064054
- FOSL1: ExTRI2, HTRI, NTNU Curated, DoRothEA_A (3 up, 4 down); PMID 20034404, 22514284, 17599049, 31937587, 22896656, 18057697, 28604765, 24073962
- FOXA1: ExTRI2 (4 up, 4 down); PMID 22476979, 31636386, 23723241, 36056637, 27524420, 24853420, 22313737, 22577344 and 9 more
- FOXA2: ExTRI2; PMID 36611017
- FOXC1: ExTRI2, IntAct, DoRothEA_A; PMID 25303530, 18414489, 34638643, 37754840, 33057161, 37406289
- FOXL2: ExTRI2; PMID 19797124
- FOXN3: ExTRI2; PMID 29752474
- FOXO3: ExTRI2 (1 up, 1 down); PMID 26470790, 25678856, 24047697
- FSHB: ExTRI2, NTNU Curated (2 up, 2 down); PMID 8754772, 2503662, 17065413, 18467444, 20410197, 16787999
- FTH1: ExTRI2; PMID 32476555
- FUT4: ExTRI2; PMID 37477396
- FXYD3: ExTRI2; PMID 26090296
- GAPDH: ExTRI2; PMID 31565219
- GAS1: ExTRI2; PMID 9371770
- GATA1: ExTRI2 (0 up, 4 down); PMID 7760810, 9482667
- GDF15: ExTRI2 (1 up, 2 down); PMID 31304450, 30909145
- GJB2: ExTRI2, GEREDB (3 up, 1 down); PMID 15028626, 30187510
- GLB1: ExTRI2 (2 up, 1 down); PMID 9877207, 20357819, 19143535
- GLO1: ExTRI2; PMID 24918814
- GLYATL1: ExTRI2; PMID 36672708
- GNA12: ExTRI2 (0 up, 4 down); PMID 35020952
- GNRHR: ExTRI2, GEREDB (1 up, 4 down); PMID 12947046, 21734267, 2843413
- GPR39: ExTRI2; PMID 29802348
- GPS2: ExTRI2; PMID 19858209
- GREM1: ExTRI2; PMID 28680582
- GRHL1 (grainyhead like transcription factor 1): ExTRI2; PMID 27035558
- GRIP1: ExTRI2; PMID 27342949
- GRM1 (glutamate metabotropic receptor 1): ExTRI2; PMID 33339858
- GSK3A: ExTRI2; PMID 31121307
- GSK3B: ExTRI2 (2 up, 2 down); PMID 26990689, 23266618, 15837120, 20212261, 34506784, 28440874
- GSTP1: ExTRI2 (4 up, 4 down); PMID 16407263, 16010691, 9299435, 9390189, 9524203, 22320227
- HBEGF (heparin binding EGF like growth factor): ExTRI2 (1 up, 1 down); PMID 9492026, 24013225, 30831289
- HDAC4: ExTRI2 (1 up, 1 down); PMID 34374436, 26206152, 37711168
- HDAC6: ExTRI2 (1 up, 1 down); PMID 15501975, 29180246
- HDAC9: ExTRI2; PMID 31099456
- HES1: ExTRI2; PMID 19039095, 14722248
- HEXIM1: ExTRI2; PMID 15940264, 18757415
- HGF: ExTRI2 (1 up, 1 down); PMID 9020096, 7988745, 25852006, 22953646
- HK1: ExTRI2; PMID 31565219
- HLA-A: ExTRI2; PMID 34942685
- HMGA1: ExTRI2 (2 up, 1 down); PMID 31531802, 34323695
- HNRNPA2B1: ExTRI2; PMID 6552864
- HOTTIP: ExTRI2; PMID 35803208
- HOXA1: ExTRI2, HTRI; PMID 20034404, 25347744, 31319040
- HOXB13: ExTRI2; PMID 18499701, 17975144
- HOXB2: ExTRI2 (0 up, 2 down); PMID 34062258
- HOXC10: ExTRI2 (2 up, 2 down); PMID 22143955, 24670685
- HSD17B3: ExTRI2, GEREDB (0 up, 5 down); PMID 16627580, 17158782
- HSPG2: ExTRI2 (0 up, 2 down); PMID 28266530
- HTRA3: ExTRI2; PMID 23812730
- HYAL1: ExTRI2, GOA (0 up, 5 down); PMID 27764788, 21695196
- IBSP: ExTRI2 (2 up, 1 down); PMID 24495337
- ICAM1: ExTRI2 (1 up, 4 down); PMID 25051445, 31867004, 18528430, 20843480, 19758244, 17891599
- ID4: ExTRI2 (1 up, 1 down); PMID 19957534, 30139383
- IDO1: ExTRI2 (1 up, 2 down); PMID 28344890, 29565744, 23344392
- IFNB1: ExTRI2; PMID 36633157
- IFNE: ExTRI2; PMID 36636722
- IFNG: ExTRI2, GEREDB (3 up, 4 down); PMID 18200028, 16237062, 14738448, 15161628, 16428820, 27644876, 35359959, 17339440 and 1 more
- IGF2: ExTRI2 (1 up, 1 down); PMID 27890560, 1421420, 16037384
- IGF2BP1: ExTRI2; PMID 35381315
- IGFBP3: ExTRI2 (1 up, 6 down); PMID 1381277, 7690042, 23786776, 8609661, 7515764, 23810988, 17332286
- IGFBP5: ExTRI2 (1 up, 2 down); PMID 29028222, 27402876, 7690042, 1373605, 17332286
- IGKV2-29: ExTRI2; PMID 19372579
- IHH: ExTRI2; PMID 17109907
- IL13RA2: ExTRI2; PMID 24747967
- IL17A: ExTRI2 (4 up, 3 down); PMID 36824732, 36899902, 27935862, 31849948, 32391010
- IL1A: ExTRI2, NTNU Curated (3 up, 2 down); PMID 17312152, 17010072
- IL1B: ExTRI2 (3 up, 2 down); PMID 16709823, 9744517, 29320557, 12239089
- IL2: ExTRI2 (1 up, 1 down); PMID 11917142, 1569395
- IL5: ExTRI2; PMID 23624818
- IL6: ExTRI2, CytReg, NTNU Curated (18 up, 34 down); PMID 17932106, 16043358, 7651415, 8175711, 9199508, 9171095, 26790618, 26045993 and 36 more
- IL6R: ExTRI2; PMID 19420002
- IL6ST: ExTRI2; PMID 31952790, 36565897
- ILK: ExTRI2; PMID 17108142
- IMP3: ExTRI2, NTNU Curated (0 up, 2 down); PMID 22266872
- INPP4B: ExTRI2; PMID 25277204, 35559740
- INPPL1: ExTRI2; PMID 24802135
- INSL3: ExTRI2 (1 up, 2 down); PMID 17673513, 19428929
- IRF3: ExTRI2; PMID 26186972
- ITGAV: ExTRI2; PMID 17356707
- ITGB3 (integrin subunit beta 3): ExTRI2 (1 up, 1 down); PMID 25106495
- JAG1: ExTRI2; PMID 22618231, 35216398
- JAK1 (Janus kinase 1): ExTRI2 (1 up, 2 down); PMID 17143475, 37779428
- KCND3: ExTRI2 (0 up, 2 down); PMID 26205295, 15905459
- KDM1A: ExTRI2; PMID 21805138
- KEAP1: ExTRI2; PMID 24858277
- KIF20A (kinesin family member 20A): ExTRI2; PMID 30038716, 37637711
- KIFC1: ExTRI2; PMID 26177331
- KLF17: ExTRI2; PMID 27107895
- KLF5: ExTRI2; PMID 30879099
- LAX1: ExTRI2; PMID 30345080
- LBX1: ExTRI2; PMID 19651985
- LCN2: ExTRI2 (3 up, 4 down); PMID 31967970, 37298232, 25468909, 30953748, 37952294, 17554627
- LIF: ExTRI2 (1 up, 1 down); PMID 28559116, 21402718, 28203817, 34934913
- LINC00908: ExTRI2; PMID 31816634
- LINC01352: ExTRI2 (0 up, 3 down); PMID 32157216, 37365220
- LIPC: ExTRI2, NTNU Curated (1 up, 2 down); PMID 11893774
- LPIN1: ExTRI2; PMID 17463059
- LRP8: ExTRI2 (1 up, 1 down); PMID 31121307, 30575334
- LTBP1: ExTRI2; PMID 30345080
- LY6K: ExTRI2; PMID 27304060
- MAOB: ExTRI2 (1 up, 3 down); PMID 16484337, 26836768, 29956632
- MAP1LC3A: ExTRI2 (1 up, 1 down); PMID 30890499, 29701696
- MAP3K11: ExTRI2; PMID 28388540
- MAPK15: ExTRI2; PMID 12917323
- MBL2: ExTRI2; PMID 21559732
- MFGE8 (milk fat globule EGF and factor V/VIII domain containing): ExTRI2 (0 up, 2 down); PMID 21127199
- MIF: ExTRI2 (1 up, 3 down); PMID 38218386, 12727922, 27456360, 22759564
- MIR124-3: ExTRI2; PMID 31606975
- MIR135B: ExTRI2; PMID 25907805
- MIR140: ExTRI2 (0 up, 3 down); PMID 23060440
- MIR200B: ExTRI2 (1 up, 1 down); PMID 33419253, 33543022
- MIR203A: ExTRI2; PMID 28962215, 27431784
- MIR206: ExTRI2, GEREDB (1 up, 9 down); PMID 17312270, 23733266, 24157932, 18593897, 24604205, 21983130, 19423651
- MIR27B: ExTRI2 (1 up, 1 down); PMID 24974217
- MIR30C1: ExTRI2; PMID 24595016
- MIR342: ExTRI2; PMID 24475217
- MIR34B: ExTRI2; PMID 22113133
- MIR410: ExTRI2; PMID 30016800
- MKI67: ExTRI2; PMID 32430040, 24337596, 32337480
- MLXIPL: ExTRI2 (0 up, 3 down); PMID 33656238, 22564979
- MMD2: ExTRI2; PMID 22841776
- MMP13: ExTRI2, TRRUST, GEREDB, NTNU Curated, DoRothEA_A (8 up, 4 down); PMID 19185056, 18358246, 16919424, 29621430, 35715555, 34916941, 25173957
- MMP3: ExTRI2, NTNU Curated (1 up, 2 down); PMID 24374826, 22927007, 37292598
- MSN: ExTRI2 (1 up, 2 down); PMID 9706140, 18493596
- MT1E: ExTRI2; PMID 9422519
- MT1F (metallothionein 1F): ExTRI2 (0 up, 2 down); PMID 25763113
- MX1: ExTRI2; PMID 34942685
- MYBL2: ExTRI2; PMID 34588717
- MYOCD: ExTRI2; PMID 27871850
- MYOG: ExTRI2; PMID 21971047
- NCOR1 (nuclear receptor corepressor 1): ExTRI2, NTNU Curated (1 up, 2 down); PMID 16141343, 16019133
- NCOR2: ExTRI2; PMID 19269830, 15802375, 15713534
- NDRG1: ExTRI2 (2 up, 3 down); PMID 16707596, 18336267, 18224398
- NFATC4: ExTRI2, NTNU Curated (1 up, 1 down); PMID 18668201
- NFIB: ExTRI2, IntAct, DoRothEA_A (3 up, 1 down); PMID 26153859, 18414489, 21925980, 33038688
- NFKB1 (nuclear factor kappa B subunit 1): ExTRI2; PMID 35970078
- NKRF: ExTRI2; PMID 29867756
- NMI: ExTRI2; PMID 32140268
- NNT-AS1: ExTRI2; PMID 31210440
- NPEPPS: ExTRI2 (0 up, 2 down); PMID 20200160, 22207083
- NPPA: ExTRI2 (2 up, 3 down); PMID 16627800, 22962310, 11562484, 28577190, 14718400
- NPPB: ExTRI2; PMID 28577190
- NQO1: ExTRI2, TRRUST, GEREDB, DoRothEA_A (2 up, 7 down); PMID 20623181, 14522084, 15769636, 17876041, 23583297
- NR1H3: ExTRI2 (1 up, 1 down); PMID 24398697, 24277692
- NR1H4: ExTRI2 (1 up, 1 down); PMID 35802278, 32678214, 18563553
- NR2F2: ExTRI2; PMID 26928806
- NR3C1: ExTRI2, NTNU Curated (2 up, 2 down); PMID 12897156, 36430579, 38130302, 37999919, 17512111, 24622770, 30379725
- NR3C2: ExTRI2 (0 up, 2 down); PMID 25051445, 36099062
- NR4A1: ExTRI2, NTNU Curated (1 up, 4 down); PMID 22683664, 30333364, 32477461
- NUS1: ExTRI2; PMID 30208932, 29373839
- OMA1: ExTRI2 (0 up, 3 down); PMID 29378845
- OSM: ExTRI2; PMID 28106823
- P2RY14: ExTRI2; PMID 18367319
- PALM: ExTRI2 (3 up, 1 down); PMID 22574838, 37603234

Regulator: ESR1 (estrogen receptor 1)
